Identification of DIR1-Dependant Cellular Responses in Guard Cell Systemic Acquired Resistance
Identification of DIR1-Dependant Cellular Responses in Guard Cell Systemic Acquired Resistance. Lisa David, et al. Front Mol Biosci. 2021;8:746523. PMC8718647, F3

Overview of the role of DIR1 in carbon metabolism, amino acid biosynthesis, and hormone biosynthesis in guard cells during systemic defense response. Loss of DIR1 results in altered abundance of proteins, metabolites, and lipids involved in carbon metabolism, amino acid biosynthesis, and biosynthesis of plant hormones and secondary metabolites. Proteins that were decreased in dir1-1 guard cells in the carbon metabolism metabolic pathway included FBA3, TIM, TPI, LOS2, PKPα, and ACO2. Proteins that were decreased in dir1-1 guard cells in the amino acid biosynthesis metabolic pathways included AGD2, CYSC1, CBL, MS2, MTO1, AT4G17830, and AQI, and decreased metabolites in these pathways included gly-leu, niacin, acetyl-leucine, desaminotyrosine, and pyroglutamic acid. One increased metabolite in dir1-1 guard cells in the arginine biosynthesis pathway was aminolevulinic acid. Proteins that were decreased in dir1-1 guard cells in the biosynthesis of hormones and secondary metabolites metabolic pathways included MEE32 and MOD1, and decreased metabolites and lipids in these pathways included salicylic acid, stearic acid (FA 18:0), behenic acid (FA 22:0), cetyl oleate (WE 16:0/18:1), and ethyl myristate (WE 16:0). One protein, EFE, and one lipid, FAO2 18:1, were increased in these pathways in the dir1-1 Pst-primed guard cells versus WT Pst-primed guard cells. Please refer to for abbreviations.

Automatic matches of the figure's words to Homo sapiens gene names (unchecked): ACO2, CBL, MS2, MIR4435-2HG, TPI1, ARHGEF5, TIMELESS, HAVCR1, PAEP, PREP, PTPN22, ADAM8, FKBPL
